MNXR135565: R07474

Reaction: 6-deoxotyphasterol + O2 = 6-deoxocastasterone + H2O
Not balanced or not checked.
Compounds:
- 6-deoxotyphasterol (MNXM732428; chebi:20717), C28H50O3, charge 0, SMILES CC(C)[C@H](C)[C@@H](O)[C@H](O)[C@@H](C)[C@H]1CC[C@H]2[C@@H]3CC[C@H]4C[C@H](O)CC[C@]4(C)[C@H]3CC[C@]12C
- O2 (MNXM735438; chebi:15379), O2, charge 0, SMILES O=O
- 6-deoxocastasterone (MNXM735210; chebi:20712), C28H50O4, charge 0, SMILES CC(C)[C@H](C)[C@@H](O)[C@H](O)[C@@H](C)[C@H]1CC[C@H]2[C@@H]3CC[C@H]4C[C@H](O)[C@H](O)C[C@]4(C)[C@H]3CC[C@]12C
- H2O (WATER; mnx:WATER), H2O, charge 0, SMILES [H]O[H]

The same reaction in each source database:
- ModelSEED rxn07306 (R07474): O2 + 2 H+ + 6-Deoxotyphasterol = H2O + 6-Deoxocastasterone
- ModelSEED rxn24433 (RXN-777.v): O2 + 2 H+ + 6-Deoxotyphasterol = H2O + 6-Deoxocastasterone
